Organism: Homo sapiens

Regulation collected from pathway and interaction resources:
- EGFR (Epidermal growth factor receptor) acts on [this gene product] [DOMINO, HINT, IntAct, Lit-BM-17, PhosphoPoint, SPIKE; PMID 16273093, 22973453, 24658140, 25402006, 31980649]
- EPHA2 (Ephrin type-A receptor 2) acts on [this gene product] [HPRD, Lit-BM-17, PhosphoPoint; PMID 7543898, 24457997]
- KIT (Mast/stem cell growth factor receptor Kit) inhibits [this gene product] [PhosphoSite, RLIMS-P, SIGNOR, Sparser, iPTMnet; PMID 24284075, 26788993]
- SYK (Tyrosine-protein kinase SYK) acts on [this gene product] [HPRD, NetPath, PhosphoPoint, SPIKE, Wang; PMID 10449770, 16189514]
- ZAP70 (Tyrosine-protein kinase ZAP-70) acts on [this gene product] [HPRD, NetPath, PhosphoPoint, SPIKE, Wang; PMID 10449770, 16189514]
- ERBB2 (Receptor tyrosine-protein kinase erbB-2) acts on [this gene product] [DOMINO, PhosphoPoint, SPIKE; PMID 16273093]
- FGFR1 (Fibroblast growth factor receptor 1) acts on [this gene product] [HPRD, PhosphoPoint; PMID 15117958]
- MYC (Myc proto-oncogene protein) inhibits [this gene product] [SPIKE; PMID 17093053]
- AR (Androgen receptor) regulates transcription of [this gene product] [HTRIdb; PMID 20610535]
- FOXP3 (Forkhead box protein P3) regulates transcription of [this gene product] [HTRIdb; PMID 20554955]
- MYC (Myc proto-oncogene protein) induces transcription of [this gene product] [DoRothEA-A, HTRI, HTRIdb, RegNetwork, TRED, DoRothEA confidence A; PMID 12695333]
- STAT1 (Signal transducer and activator of transcription 1-alpha/beta) regulates transcription of [this gene product] [PAZAR, ReMap, DoRothEA confidence B; PMID 17558387]
- Phosphorylation at Tyr120 by KIT [PhosphoSite, RLIMS-P, SIGNOR, Sparser; PMID 24284075, 26788993]
- Phosphorylation at Tyr258 by KIT [PhosphoSite, SIGNOR, Sparser; PMID 24284075, 26788993]
- Phosphorylation at Tyr273 by KIT [PhosphoSite, SIGNOR, Sparser; PMID 24284075, 26788993]
- Binding partners, no direction known: CBL [BioGRID, HPRD; PMID 10449770, 16327786, 18193084]; CD247 [HPRD, NetPath, SPIKE, Wang; PMID 10449770, 14672952, 16189514]; LAT [HPRD, NetPath, SPIKE, Wang; PMID 10449770, 16189514]; PAFAH1B2 [HPRD, SPIKE; PMID 16169070]; [this gene product] [HPRD, NetPath; PMID 10449770]; VAV1 [HPRD, SPIKE; PMID 10662792, 16189514]

Intercellular roles and location: intracellular
NetPath pathways: T Cell Receptor (TCR)

Target: SLA
Identifier: Q13239
Protein name: Src-like-adapter